Organism: Homo sapiens

Regulation collected from pathway and interaction resources:
PRKACA (cAMP-dependent protein kinase catalytic subunit alpha) acts on [this gene product] [PhosphoSite, iPTMnet; PMID 18312413]
AR (Androgen receptor) regulates transcription of [this gene product] [HTRIdb; PMID 20610535]
FOXP3 (Forkhead box protein P3) regulates transcription of [this gene product] [HTRIdb; PMID 20554955]
Phosphorylation at Ser117 by PRKACA [PhosphoSite]
Phosphorylation at Ser162 by PRKACA [PhosphoSite]

Intercellular roles and location: intracellular, receptor

Target: PDE11A
Identifier: Q9HCR9
Protein name: Dual 3',5'-cyclic-AMP and -GMP phosphodiesterase 11A